Reaction: an L-arginyl-[tRNAArg] (MNXM162827) + L-alpha-glutamyl group (MNXM729809) = an N-terminal L-arginiyl-L-glutamyl-[protein] (MNXM167024) + a tRNAArg (MNXM90751)
Not balanced or not checked.
Compounds:
- an L-arginyl-[tRNAArg] (MNXM162827; metacycM:Charged-ARG-tRNAs), C34H48N15O22P3*, charge -1, SMILES [*]OP(=O)([O-])OC[C@H]1O[C@@H](N2C=CC(N)=NC2=O)[C@H](O)[C@@H]1OP(=O)([O-])OC[C@H]1O[C@@H](N2C=CC(N)=NC2=O)[C@H](O)[C@@H]1OP(=O)([O-])OC[C@H]1O[C@@H](N2C=NC3=C(N)N=CN=C32)[C@H](OC(=O)[C@@H]([NH3+])CCCNC(N)=[NH2+])[C@@H]1O
- L-alpha-glutamyl group (MNXM729809; chebi:46855), C5H8NO3*, charge 0, SMILES [*]C(=O)[C@@H](N)CCC(=O)O
- an N-terminal L-arginiyl-L-glutamyl-[protein] (MNXM167024; metacycM:L-arginyl-L-Glutamyl-Peptides), C11H21N5O4*, charge 1, SMILES [*]C(=O)[C@H](CCC(=O)[O-])NC(=O)[C@@H]([NH3+])CCCNC(N)=[NH2+]
- a tRNAArg (MNXM90751; metacycM:ARG-tRNAs), C28H34N11O21P3*, charge -3, SMILES [*]OP(=O)([O-])OC[C@H]1O[C@@H](N2C=CC(N)=NC2=O)[C@H](O)[C@@H]1OP(=O)([O-])OC[C@H]1O[C@@H](N2C=CC(N)=NC2=O)[C@H](O)[C@@H]1OP(=O)([O-])OC[C@H]1O[C@@H](N2C=NC3=C(N)N=CN=C32)[C@H](O)[C@@H]1O

The same reaction in each source database:
- MetaCyc: an L-arginyl-[tRNAArg] + an N-terminal L-glutamyl-[protein] => a tRNAArg + an N-terminal L-arginiyl-L-glutamyl-[protein] + H+

Names: arginyltransferase
EC numbers: 2.3.2.8 (arginyltransferase)
Source identifiers: MetaCyc RXN-17888
MetaNetX MNXR121239
